Vac14 (MGI:MGI:2157980)
Organism: Mus musculus
Type: Gene Ontology causal activity model

Annotated activities:
- Vac14 has kinase activator activity [sequence alignment: PMID 11889142]
- Vac14 acts causally upstream of or within response to osmotic stress [sequence alignment: PMID 11889142]
Other statements:
- Vac14 (located in vacuolar membrane) [sequence alignment: PMID 11889142]